Uncovering the Protective Mechanism of the Volatile Oil of Acorus tatarinowii against Acute Myocardial Ischemia Injury Using Network Pharmacology and Experimental Validation
Uncovering the Protective Mechanism of the Volatile Oil of Acorus tatarinowii against Acute Myocardial Ischemia Injury Using Network Pharmacology and Experimental Validation. Zhen-Zhong Zang, et al. Evid Based Complement Alternat Med. 2021;2021:6630795. PMC8241509, F6

(a) The diagram of the VEGF signaling pathway (red font as key targets). (b) The diagram of the cAMP signaling pathway (red font as key targets). The pathway map was downloaded from KEGG website.
